Automatic matches of the figure's words to Homo sapiens gene names (unchecked): TWIST1, CDH1, GSK3B, CTNNB1, CD44

Caption: In MSS LS513 cells, the AKT/GSK-3β/β-catenin pathway and AKT/NF-κB pathway activated. In contrast, in MSI LoVo cells, only the AKT/GSK-3β/β-catenin pathway activated.
Paper: Twist1-induced epithelial-mesenchymal transition according to microsatellite instability status in colon cancer cells. Bo Young Oh, et al. Oncotarget. 2016 Aug 30;7(35):57066-57076. PMC5302973, F7
Pathway figure: Twist1-induced epithelial-mesenchymal transition according to microsatellite instability status in colon cancer cells
